Possible Homo sapiens genes, matched automatically to the figure's text: HES5, HES2, HES3, RBPJ, HES1, FURIN, HES6, HES4, ADAM17, NOTCH2, NOTCH1, NOTCH4, NOTCH3, HES7

Caption: The Notch receptor is translated as a full-length protein but it is cleaved in the trans-Golgi network into two subunits by furin-like convertases. After transport to the membrane, these subunits form the heterodimeric Notch receptor. The Notch signaling cascade is initiated upon binding of membrane-bound ligand (Jagged 1,2 and DSL 1,3,4) to the Notch receptors. Upon ligand binding two sequential proteolytic events occur to liberate active Notch Intracel- lular (NIC). The first cleavage is mediated by a metalloprotease, TNF-a-converting enzyme (TACE). The final cleavage is mediated by a γ-secretase complex. Subsequently, NIC translocates to the nucleus and functions as a transcription factor to influence gene expression including HES, Hey and other targets.
Paper: Developmental Pathways Activated in Melanocytes and Melanoma. Jianglan Liu, et al. Arch Biochem Biophys. ;0:13-21. PMC4221383, Figure 1
Pathway figure: Developmental Pathways Activated in Melanocytes and Melanoma.
